Organism: Homo sapiens
Source: CORUM
Cell line: transfected Sf9 cells
Purification: far western blotting
Reference: PMID 15118074

Subunits (3):
- CUL1 (cullin 1): Cullin-1
- RBX1 (ring-box 1): E3 ubiquitin-protein ligase RBX1
- SKP1 (S-phase kinase associated protein 1): S-phase kinase-associated protein 1

Complex: Ubiquitin E3 ligase (CUL1, RBX1, SKP1)
SCFhFBH1 (=SKP1/CUL1/ROC1 - human F-box DNA helicase) can act as helicase and E3 ubiquitin ligase.
Functions: ubiquitin-dependent protein catabolic process; protein ubiquitination; proteasome-mediated ubiquitin-dependent protein catabolic process; chromosome organization
